MNXR199924: reaction in the MetaNetX namespace

Reaction: 2-amino-3-carboxy-1,4-naphthoquinone (MNXM1559822) = 1,4-dihydroxy-2-naphthoate (MNXM552)
Not balanced or not checked.
Compounds:
- 2-amino-3-carboxy-1,4-naphthoquinone (MNXM1559822; metacycM:CPD-25747), C11H7NO4, charge 0, SMILES [NH3+]C1=C(C(=O)[O-])C(=O)C2=C(C=CC=C2)C1=O
- 1,4-dihydroxy-2-naphthoate (MNXM552; chebi:11173), C11H7O4, charge -1, SMILES O=C([O-])C1=C(O)C2=C(C=CC=C2)C(O)=C1

The same reaction in each source database:
- MetaCyc RXN-23260: 1,4-dihydroxy-2-naphthoate => 2-amino-3-carboxy-1,4-naphthoquinone
